# lombricine kinase
EC 2.7.3.5
Class: Transferases > Transferring phosphorus-containing groups > Phosphotransferases with a nitrogenous group as acceptor
Systematic name: ATP:lombricine N-phosphotransferase

[Reaction]
  ATP + lombricine = ADP + N-phospholombricine

[Reactions in KEGG]
  ATP + D-Lombricine <=> ADP + N-Phospho-D-lombricine (R03691)
  ATP + Lombricine <=> ADP + N-Phospholombricine (R06976)

[Substrates]
  ATP; lombricine

[Products]
  ADP; N-phospholombricine

[Pathways]
  D-Amino acid metabolism (map00470)
  Metabolic pathways (map01100)

[Comment]
  Also acts on methylated lombricines such as thalassemine; the specificity varies with the source species.

[Orthologs]
  lombricine kinase (LK, K25364)

[History]
  EC 2.7.3.5 created 1965, modified 1976

[References]
  Gaffney TJ et al. The purification and properties of adenosine triphosphate-lombricine phosphotransferase. Biochem J 90:170-6 (1964) PMID:5832288
  Kassab R et al. [ATP:taurocyamine and ATP:lombricine phosphotransferases. Purification and study of SH groups] Biochim Biophys Acta 99:397-405 (1965) PMID:5840960
  PANT R. Isolation of lombricine and its enzymic phosphorylation. Biochem J 73:30-3 (1959) PMID:14430183
  van Thoai N et al. A new phosphagen, N'-phosphorylguanidinoethylphospho-O-( -N,N-dimethyl)serine (phosphothalassemine). Biochemistry 11:3890-5 (1972) PMID:5079888
